A KEGG ortholog group

This ortholog is CRISPR-associated protein Csb1.
KEGG ortholog K19131
Symbol: csb1
